Relations of Homo sapiens SPTA1 in Comparative Toxicogenomics Database, through Pathway Commons
Gene-to-gene relations here were derived automatically, often by joining two papers through a shared chemical. They need not mean that one gene acts on the other.

SPTA1 has its state changed by CXCL8 [PMID 25435355, 28238931]; HSPA1A [PMID 25435355, 31730894].
SPTA1 is affected by 1,4-phenylenediamine [PMID 16314067]; 1-chloro-2,4-dinitrobenzene [PMID 16314067]; 2,4-dibromophenyl 2,4,6-tribromophenyl ether [PMID 31675489]; 3,3',5,5'-tetrabromobisphenol A [PMID 31675489]; S-(1,2-dichlorovinyl)-L-cysteine [PMID 35811015]; benzo[a]pyrene [PMID 25435355]; bisphenol A [PMID 31675489]; decabromodiphenyl ether [PMID 31675489]; dioxygen [PMID 22629407, 26516004]; lipopolysaccharide [PMID 35811015]; naphthoquinone [PMID 23811387]; nickel sulfate [PMID 16314067]; sodium arsenite [PMID 34032870]; tert-butyl hydroperoxide [PMID 15040847].
SPTA1 is in a complex with SPTB [PMID 12820899, 14681455, 20197550].